Candidate Homo sapiens genes, from OCR of the figure and alias matching: SMAD4, DLX1, CDH1

Caption: Schematic representation of inhibitory effect of miR‐539 on EMT and metastasis of PCa. miR‐539 could down‐regulate DLX1 expression, thus elevating the expression of E‐cadherin but decreasing the expression of DLX1, vimentin, c‐Myc and Smad4. These alterations led to inhibited proliferation, migration, invasion and tumour growth of PCa cells. miR‐539, microRNA‐539; PCa, prostate cancer; DLX1, distal‐less homeobox 1; EMT, epithelial‐mesenchymal transition
Paper: MicroRNA‐539 functions as a tumour suppressor in prostate cancer via the TGF‐β/Smad4 signalling pathway by down‐regulating DLX1. Baogang Sun, et al. J Cell Mol Med. 2019 Sep;23(9):5934-5948. PMC6714137, Figure 11
Pathway figure: Schematic representation of inhibitory effect of miR‐539 on EMT and metastasis of PCa
